IMP biosynthesis via de novo pathway in Dechloromonas aromatica (strain RCB)

Class: Purine metabolism

Sub-pathway: 5-amino-1-(5-phospho-D-ribosyl)imidazole-4-carboxamide from 5-amino-1-(5-phospho-D-ribosyl)imidazole-4-carboxylate
Step 1 of 2: Phosphoribosylaminoimidazole-succinocarboxamide synthase, gene purC (Daro_3640), UniProt Q479W2, EC 6.3.2.6
  5-amino-1-(5-phospho-D-ribosyl)imidazole-4-carboxylate + L-aspartate + ATP = (2S)-2-[5-amino-1-(5-phospho-beta-D-ribosyl)imidazole-4-carboxamido]succinate + ADP + phosphate + 2 H(+) [RHEA:22628]
  Evidence for the pathway: by sequence model

Sub-pathway: N(2)-formyl-N(1)-(5-phospho-D-ribosyl)glycinamide from N(1)-(5-phospho-D-ribosyl)glycinamide (formate route)
Step 1 of 1: Formate-dependent phosphoribosylglycinamide formyltransferase, gene purT (Daro_3552), UniProt Q47A50, EC 6.3.1.21
  N(1)-(5-phospho-beta-D-ribosyl)glycinamide + formate + ATP => N(2)-formyl-N(1)-(5-phospho-beta-D-ribosyl)glycinamide + ADP + phosphate + H(+) [RHEA:24829]
  Evidence for the pathway: by sequence model

Sub-pathway: 5-amino-1-(5-phospho-D-ribosyl)imidazole from N(2)-formyl-N(1)-(5-phospho-D-ribosyl)glycinamide
Step 2 of 2: Phosphoribosylformylglycinamidine cyclo-ligase, gene purM (Daro_3174), UniProt Q47B77, EC 6.3.3.1
  2-formamido-N(1)-(5-O-phospho-beta-D-ribosyl)acetamidine + ATP = 5-amino-1-(5-phospho-beta-D-ribosyl)imidazole + ADP + phosphate + H(+) [RHEA:23032]
  Location: Cytoplasm
  Evidence for the pathway: by sequence model
